HDL assembly

Organism: Homo sapiens
Source: Reactome R-HSA-8963896; GO: high-density lipoprotein particle assembly (GO:0034380)

HDL particles play a central role in the reverse transport of cholesterol, the process by which cholesterol in tissues other than the liver is returned to the liver for conversion to bile salts and excretion from the body and provided to tissues such as the adrenals and gonads for steroid hormone synthesis (Tall et al. 2008).
HDL particles are heterogeneous and can be fractionated into sub-populations based on their electrophoretic mobility, their density, or their content of various apolipoproteins (Kontush and Chapman 2006). All HDL particles share two key features: they are assembled on a protein scaffold provided by apolipoprotein A-I (apoA-I), and they are recycled to allow a net flow of lipids from peripheral tissues to the liver and steroidogenic tissues while allowing apoA-I molecules to be re-used.
Here, the assembly of nascent (discoidal) HDL particles on newly synthesized apoA-I, a process that in the body occurs primarily in the liver, and the loading of discoidal HDL with additional lipid through interaction with cells carrying excess cholesterol (transformation to spherical HDL) are annotated.
References, PMID: 16968945, 18460328

Parent pathway: Plasma lipoprotein assembly

Steps in order:

Reaction 1: BMP1-3:Zn2+ cleaves pro-APOA1 to APOA1
Inputs: APOA1(19-267)
Outputs: APOA1(25-267)
Compartment: extracellular region
Enzyme or catalyst: BMP1-3:Zn2+, metalloendopeptidase activity (EC 3.4.24.-)
Inhibited by: A2M tetramer
The six aminoterminal residues of pro-apolipoprotein A-1 are removed to generate the mature, lipid-binding form of the protein (APOA1). Studies of tissue culture systems suggest that BMP1 catalyzes this reaction (Chau et al. 2006, 2007). While BMP1 is annotated here as a monomer, its subunit structure is not known, and its 1:1 association with Zn2+ is inferred from its sequence similarity to known metallopeptidases. Tetrameric alpha2-macroglobulin (A2M) at concentrations found in plasma in inflammatory responses inhibits this reaction in vitro, suggesting a possible link between inflammation and perturbation of HDL function (Zhang et al. 2006, Chau et al. 2007).
Where:
  BMP1-3:Zn2+ = complex of Zn2+, BMP1-3
  A2M tetramer = complex of 4 A2M
References, PMID: 17071617, 16548525, 17580958
Leads to: step 2

Reaction 2: 4xPALM-C-p-2S-ABCA1 tetramer binds APOA1
Inputs: 4xPALM-C-p-2S-ABCA1 tetramer [plasma membrane] + APOA1(25-267) [extracellular region]
Outputs: 4xPALM-C-p-2S-ABCA1 tetramer:APOA1 [plasma membrane]
ABCA1 associated with the plasma membrane binds extracellular apolipoprotein A-I (APOA1), forming a membrane-associated complex. The predominant form of ABCA1 is a heterotetramer (Denis et al. 2004), although studies in model systems in vitro are consistent with the hypothesis that the protein may also occur as a dimer (Trompier et al. 2006).
Where:
  4xPALM-C-p-2S-ABCA1 tetramer = complex of 4 4xPALM-C-p-2S-ABCA1
  4xPALM-C-p-2S-ABCA1: with S-palmitoyl-L-cysteine at 3, S-palmitoyl-L-cysteine at 1110, S-palmitoyl-L-cysteine at 1111, S-palmitoyl-L-cysteine at 23, O-phospho-L-serine at 1042, O-phospho-L-serine at 2054
  4xPALM-C-p-2S-ABCA1 tetramer:APOA1 = complex of 4xPALM-C-p-2S-ABCA1 tetramer, APOA1(25-267)
References, PMID: 15280376, 16709568
Leads to: step 3, step 4

Reaction 3: ABCA1-mediated transport of intracellular phospholipid to the cell surface
Inputs: H2O [cytosol] + ATP [cytosol] + PL [transport vesicle membrane]
Outputs: ADP [cytosol] + PL [plasma membrane] + Pi [cytosol]
Enzyme or catalyst: 4xPALM-C-p-2S-ABCA1 tetramer:APOA1 [plasma membrane], phospholipid transfer activity (active unit: ABCA1 tetramer)
In an ATP-dependent reaction, ATPA1 mediates the movement of intracellular phospholipid to the extracellular face of the plasma membrane. Cholesterol associated with cytosolic vesicles is a substrate for this reaction. Under physiologocal conditions, the active form of ABCA1 is predominantly a tetramer associated with apolipoprotein A-I (APOA1) (Denis et al. 2004, Vedhachalam et al. 2007). The number of lipid molecules transported per ATP consumed is not known.
Where:
  PL = phospholipid
References, PMID: 15280376, 17604270
Leads to: step 6, step 5

Reaction 4: ABCA1-mediated transport of intracellular cholesterol to the cell surface
Inputs: CHOL [transport vesicle membrane] + H2O [cytosol] + ATP [cytosol]
Outputs: ADP [cytosol] + Pi [cytosol] + CHOL [plasma membrane]
Enzyme or catalyst: 4xPALM-C-p-2S-ABCA1 tetramer:APOA1 [plasma membrane], cholesterol transfer activity (active unit: ABCA1 tetramer)
In an ATP-dependent reaction, ATP-binding cassette sub-family A member 1 (ABCA1, ATPA1) mediates the movement of intracellular cholesterol to the extracellular face of the plasma membrane. Cholesterol associated with cytosolic vesicles is a substrate for this reaction. Under physiologocal conditions, the active form of ABCA1 is predominantly a tetramer associated with apolipoprotein A-I (APOA1) (Denis et al. 2004; Vedhachalam et al., 2007). The number of lipid molecules transported per ATP consumed is not known.
Where:
  CHOL = cholesterol
References, PMID: 15280376, 17604270
Follows, from another pathway: NCEH1 hydrolyzes cholesterol esters (in LDL clearance); CES3 hydrolyses CHEST to CHOL and LCFA(-) (in LDL clearance)
Leads to: step 6, step 5

Reaction 5: Apolipoprotein A-I binds membrane-associated cholesterol and phospholipid to form a discoidal HDL particle
Inputs: 25 PL [plasma membrane] + 2 APOA1(25-267) [extracellular region] + 10 CHOL [plasma membrane]
Outputs: discoidal HDL [extracellular region]
Extracellular apolipoprotein A-I interacts with phospholipid- and cholesterol-rich membrane patches formed through the action of ABCA1, binding these two lipids to form a discoidal (small nascent) HDL particle (HDL 3c - Kontush and Chapman 2006). The apoA-I molecules that accept lipids in this reaction appear to be different from the ones that activate ABCA1 at the plasma membrane (Hassan et al. 2007; Vedhachalam et al. 2007).
Where:
  discoidal HDL = complex of 2 APOA1(25-267), 25 PL, 10 CHOL
References, PMID: 16968945, 17478755, 17656736
Leads on, in another pathway, to: LCAT + discoidal HDL <=> LCAT:discoidal HDL complex (in HDL remodeling); Discoidal HDL binds membrane-associated free cholesterol (in HDL remodeling)

Reaction 6: pre-beta HDL binds membrane-associated cholesterol and phospholipid to form a discoidal HDL particle
Inputs: 22 PL [plasma membrane] + 9 CHOL [plasma membrane] + lipid-poor apoA-I [extracellular region]
Outputs: discoidal HDL [extracellular region]
Pre-beta HDL (lipid-poor apoA-I) interacts with phospholipid- and cholesterol-rich membrane patches formed through the action of ABCA1, binding these two lipids to form a discoidal (small nascent) HDL particle (HDL 3c - Kontush and Chapman 2006).
Where:
  lipid-poor apoA-I = complex of 2 CHEST, 2 APOA1(25-267), 3 PL, CHOL
  CHEST = cholesteryl ester
References, PMID: 16968945, 17478755
Follows, from another pathway: Disassembly of SR-BI-bound spherical HDL (in HDL clearance)

Reaction 7: ZDHCC8 transfers PALM from PALM-CoA to ABCA1 tetramer
Inputs: ABCA1 tetramer [endoplasmic reticulum membrane] + 12 PALM-CoA [cytosol]
Outputs: 16 CoA-SH [cytosol] + 4xPALM-C-ABCA1 tetramer [endoplasmic reticulum membrane]
Enzyme or catalyst: ZDHHC8 [cytosol], protein-cysteine S-palmitoyltransferase activity (EC 2.3.1.225)
Palmitoylation of ATP-binding cassette sub-family A member 1 (ABCA1) at Cys 3, 23, 1110 and 1111 is essential for its proper trafficking from the ER membrane to the plasma membrane where it is essential for the transport of lipids. The probable palmitoyltransferase ZDHHC8 mediates the palmitoylation of ABCA1 (Singaraja et al. 2009).
Where:
  ABCA1 tetramer = complex of 4 ABCA1
  PALM-CoA = palmitoyl-CoA(4-)
  CoA-SH = coenzyme A(4-)
  4xPALM-C-ABCA1 tetramer = complex of 4 4xPALM-C-ABCA1
  4xPALM-C-ABCA1: with S-palmitoyl-L-cysteine at 3, S-palmitoyl-L-cysteine at 1110, S-palmitoyl-L-cysteine at 1111, S-palmitoyl-L-cysteine at 23
References, PMID: 19556522
Leads to: step 8

Reaction 8: 4xPALM-C-ABCA1 tetramer translocates from ER membrane to plasma membrane
Inputs: 4xPALM-C-ABCA1 tetramer [endoplasmic reticulum membrane]
Outputs: 4xPALM-C-ABCA1 tetramer [plasma membrane]
Palmitoylation of ATP-binding cassette sub-family A member 1 (ABCA1) at Cys 3, 23, 1110 and 1111 is essential for its proper trafficking from the ER membrane to the plasma membrane where it is essential for the transport of lipids (Singaraja et al. 2009).
References, PMID: 19556522
Leads to: step 9

Reaction 9: PKA phosphorylates 4xPALM-C-p-2S-ABCA1 tetramer
Inputs: 8 ATP [cytosol] + 4xPALM-C-ABCA1 tetramer [plasma membrane]
Outputs: 4xPALM-C-p-2S-ABCA1 tetramer [plasma membrane] + 8 ADP [cytosol]
Enzyme or catalyst: PRKACA,PRKACB,PRKACG [cytosol], protein serine/threonine kinase activity (EC 2.7.11.-)
ATP-binding cassette sub-family A member 1 (ABCA1) is a key mediator of cholesterol and phospholipid efflux to apolipoprotein particles. This efflux activity is regulated by protein kinase A (PKA) site-specific phosphorylation of ABCA1 at Ser-1042 and Ser-2054, located in the nucleotide binding domains of ABCA1 (See et al. 2002).
Where:
  PRKACA,PRKACB,PRKACG = any of PRKACA, PRKACB, PRKACG
References, PMID: 12196520

Participating genes (8): A2M, ABCA1, APOA1, BMP1, PRKACA, PRKACB, PRKACG, ZDHHC8